Organism: Saccharomyces cerevisiae S288C
Source: Saccharomyces Genome Database

Targets (22):
- UTP20 (YBL004W), Utp20p: chromatin immunoprecipitation-chip, cellular response to heat
- RPT2 (YDL007W), proteasome regulatory particle base subunit RPT2: chromatin immunoprecipitation-chip, cellular response to heat
- GMC1 (YDR506C), putative oxidoreductase: chromatin immunoprecipitation-chip, cellular response to heat
- GDI1 (YER136W), Gdi1p: chromatin immunoprecipitation-chip, cellular response to heat
- STE2 (YFL026W), alpha-factor pheromone receptor STE2: chromatin immunoprecipitation-chip, cellular response to heat
- MSP1 (YGR028W), protein-degrading AAA family ATPase MSP1: chromatin immunoprecipitation-chip, cellular response to heat
- SDH9 (YJL045W), succinate dehydrogenase SDH9: chromatin immunoprecipitation-chip, cellular response to heat
- DPI8 (YJL133C-A), Dpi8p: chromatin immunoprecipitation-chip, cellular response to heat
- JJJ2 (YJL162C), Jjj2p: chromatin immunoprecipitation-chip, cellular response to heat
- POL32 (YJR043C), DNA polymerase delta subunit POL32: chromatin immunoprecipitation-chip, cellular response to heat
- BFA1 (YJR053W), Bfa1p: chromatin immunoprecipitation-chip, cellular response to heat
- COG8 (YML071C), Golgi transport complex subunit COG8: chromatin immunoprecipitation-chip, cellular response to heat
- FAR3 (YMR052W), Far3p: chromatin immunoprecipitation-chip, cellular response to heat
- ASI1 (YMR119W), putative ubiquitin-protein ligase ASI1: chromatin immunoprecipitation-chip, cellular response to heat
- AIM36 (YMR157C), Aim36p: chromatin immunoprecipitation-chip, cellular response to heat
- MRPS8 (YMR158W), mitochondrial 37S ribosomal protein uS8m MRPS8: chromatin immunoprecipitation-chip, cellular response to heat
- AVT4 (YNL101W), Avt4p: chromatin immunoprecipitation-chip, cellular response to heat
- LAG2 (YOL025W), Lag2p: chromatin immunoprecipitation-chip, cellular response to heat
- YVC1 (YOR087W), Yvc1p: chromatin immunoprecipitation-chip, cellular response to heat
- MOT1 (YPL082C), DNA-binding ATPase: chromatin immunoprecipitation-chip, cellular response to heat
- CLB5 (YPR120C), B-type cyclin CLB5: chromatin immunoprecipitation-chip, cellular response to heat
- URN1 (YPR152C), Urn1p: chromatin immunoprecipitation-chip, cellular response to heat

Regulator: TFC6
Regulator gene: YDR362C, transcription factor TFIIIC subunit TFC6
